MNXR129967: reaction in the MetaNetX namespace

Reaction: SSKQ-N-(2,4-dinitrophenyl)ethylenediamine + 2-Aminobenzoyl-KMR = 2-Aminobenzoyl-KMRSSKQ-N-(2,4-dinitrophenyl)ethylenediamine + H2O
Not balanced or not checked.
Compounds:
- SSKQ-N-(2,4-dinitrophenyl)ethylenediamine (MNXM162280; sabiorkM:25604)
- 2-Aminobenzoyl-KMR (MNXM165784; sabiorkM:25715)
- 2-Aminobenzoyl-KMRSSKQ-N-(2,4-dinitrophenyl)ethylenediamine (MNXM165785; sabiorkM:25689)
- H2O (WATER; mnx:WATER), H2O, charge 0, SMILES [H]O[H]
EC numbers: 3.4.21

The same reaction in each source database:
- SABIO-RK 10709: H2O + 2-Aminobenzoyl-KMRSSKQ-N-(2,4-dinitrophenyl)ethylenediamine = SSKQ-N-(2,4-dinitrophenyl)ethylenediamine + 2-Aminobenzoyl-KMR
